trans trans farnesyl dipho (cpd30011) in ModelSEED biochemistry

Formed in:
- Isopentenyldiphosphate + Geranyldiphosphate <=> PPi + trans trans farnesyl dipho (rxn34023, EC 2.5.1.10)
Consumed in:
- Isopentenyldiphosphate + trans trans farnesyl dipho <=> PPi + Geranylgeranyl diphosphate (rxn34024, EC 2.5.1.29)